A drug group

Class
* Cardiovascular agent
* DG01456  Adrenergic receptor agonist
* DG01455  beta-Adrenergic receptor agonist

Name of this drug group: beta1-Adrenergic receptor agonist
KEGG drug group DG01451

Members
* Amiodarone
* D02910  Amiodarone (USAN/INN)
* D00636  Amiodarone hydrochloride (JP18/USP)  <JP/US>
* Dobutamine
* D03879  Dobutamine (USAN/INN)
* D00632  Dobutamine hydrochloride (JP18/USP)  <JP/US>
* D03880  Dobutamine lactobionate (USAN)
* D03881  Dobutamine tartrate (USAN)
* D02614  Denopamine (JAN/INN)  <JP>
* D03195  Butopamine (USAN/INN)
* D04708  Levdobutamine lactobionate (USAN)
